Organism: Aliarcobacter butzleri (strain RM4018) (Arcobacter butzleri)

Member: S-adenosylmethionine:tRNA ribosyltransferase-isomerase, gene queA (Abu_1257), UniProt A8EU90, EC 2.4.99.17
  7-aminomethyl-7-carbaguanosine(34) in tRNA + S-adenosyl-L-methionine = epoxyqueuosine(34) in tRNA + adenine + L-methionine + 2 H(+) [RHEA:32155]
  Location: Cytoplasm
  Evidence for the pathway: by sequence model
Member: Queuine tRNA-ribosyltransferase, gene tgt (Abu_0230), UniProt A8ERD1, EC 2.4.2.29
  7-aminomethyl-7-carbaguanine + guanosine(34) in tRNA = 7-aminomethyl-7-carbaguanosine(34) in tRNA + guanine [RHEA:24104]
  Cofactors: Zn(2+)
  Function: Catalyzes the base-exchange of a guanine (G) residue with the queuine precursor 7-aminomethyl-7-deazaguanine (PreQ1) at position 34 (anticodon wobble position) in tRNAs with GU(N) anticodons (tRNA-Asp, -Asn, -His and -Tyr). Catalysis occurs through a double-displacement mechanism. The nucleophile active site attacks the C1' of nucleotide 34 to detach the guanine base from the RNA, forming a covalent enzyme-RNA intermediate. The proton acceptor active site deprotonates the incoming PreQ1, allowing a nucleophilic attack on the C1' of the ribose to form the product. After dissociation, two additional enzymatic reactions on the tRNA convert PreQ1 to queuine (Q), resulting in the hypermodified nucleoside queuosine (7-(((4,5-cis-dihydroxy-2-cyclopenten-1-yl)amino)methyl)-7-deazaguanosine).
  Evidence for the pathway: by sequence model

Pathway: tRNA-queuosine biosynthesis (trna modification) in Aliarcobacter butzleri (strain RM4018) (Arcobacter butzleri).
